CSF2RB: pathway-derived functional interactions
Reactome functional interaction network. Organism: Homo sapiens.

CSF2RB acts on [activation, catalysis] HRAS, KRAS, NRAS.
CSF2RB acts on [activation, same complex, shared input] GRB2, PIK3CA, PIK3R1, SHC1, STAT5A, STAT5B.
CSF2RB acts on [activation] STAT1, STAT3.
CSF2RB acts on and is acted on by [catalysis, same complex, shared input] CSF2, CSF2RA, IL3, IL3RA, IL5, IL5RA, JAK2.
CSF2RB is acted on by [activation, catalysis] PRKACA.
CSF2RB is acted on by [activation] PRKACB, PRKACG.
CSF2RB is functionally linked, without direction, to [same complex, shared input] GAB2, IKBKB, INPP5D, INPPL1, LYN, PIK3CB, PIK3CD, PTPN6, SFTA3, SFTPA1, SFTPA2, SFTPB, SFTPC, SFTPD, SOS1, SYK, YWHAZ.
CSF2RB is functionally linked, without direction, to [same complex] CSK.
CSF2RB is inhibited by (-) [inhibition, same complex, shared input] PTPN11.